Gene set: PERERA_DROUGHT_INSP-5-PTASE_DN
Species: Arabidopsis thaliana
Database: PlantGSEA
Description: Down regulated with drought (>2 fold) in InsP 5-ptase plants (Table S6 PubmedID:18849493)

The phosphoinositide pathway and inositol-1,4,5-trisphosphate (InsP3) are implicated in plant responses to stress. To determine the downstream consequences of altered InsP3-mediated signaling, we generated transgenic Arabidopsis thaliana plants expressing the mammalian type I inositol polyphosphate 5-phosphatase (InsP 5-ptase), which specifically hydrolyzes soluble inositol phosphates and terminates the signal. Rapid transient Ca2+ responses to a cold or salt stimulus were reduced by ;30% in these transgenic plants. Drought stress studies revealed, surprisingly, that the InsP 5-ptase plants lost less water and exhibited increased drought tolerance. The onset of the drought stress was delayed in the transgenic plants, and abscisic acid (ABA) levels increased less than in the wild-type plants. Stomatal bioassays showed that transgenic guard cells were less responsive to the inhibition of opening by ABA but showed an increased sensitivity to ABA-induced closure. Transcript profiling revealed that the drought-inducible ABA-independent transcription factor DREB2A and a subset of DREB2A-regulated genes were basally upregulated in the InsP 5-ptase plants, suggesting that InsP3 is a negative regulator of these DREB2A-regulated genes. These results indicate that the drought tolerance of the InsP 5-ptase plants is mediated in part via a DREB2A-dependent pathway and that constitutive dampening of the InsP3 signal reveals unanticipated interconnections between signaling pathways.
Authors: Liming Lai and Xijin Ge
Collection: Literature

Genes (22):
AT4G27652 ALA1 AT4G23820 AT4G02420 AT1G01390 AT1G20823 UCP5 AT5G58120 AT4G16260 AT3G15570 LOX3 AT5G14120 CYP71B23 AT4G32800 AT1G18740 CBP60G AT2G39650 AT3G46600 TCH2 MPK11 AT1G18010 AT1G19450
